Reaction: ATP:pseudouridine 5'-phosphotransferase
KEGG reaction R03315

[Equation]
ATP + Pseudouridine <=> ADP + Pseudouridine 5'-phosphate

[Compounds]
ATP (C00002, C10H16N5O13P3)
ADP (C00008, C10H15N5O10P2)
Pseudouridine 5'-phosphate (C01168, C9H13N2O9P)
Pseudouridine (C02067, C9H12N2O6)

[Substrate-product pairs]
ATP / ADP (RC00002)
Pseudouridine 5'-phosphate / Pseudouridine (RC00017)

[Pathways]
Pyrimidine metabolism (map00240)
Metabolic pathways (map01100)

[Enzymes]
pseudouridine kinase (EC 2.7.1.83)

[Orthologs]
pseudouridine kinase (psuK, K16328): E. coli psuK
pseudouridylate synthase / pseudouridine kinase (K16330)

[Cross-references]
RHEA: 22451
